# Ibutilide Drug Metabolism Action Pathway (SMP0142768)

Organism: Homo sapiens
Category: Drug Action

## Compounds and other labels in the diagram
Ibutilide